Curated chemical-gene interactions, Comparative Toxicogenomics Database
Organism: Canis lupus familiaris

The compound results in increased activity of protein:
- NR1I2 (PMID 27732639)

Compound: SR 12813 (MeSH C100355)
